Organism: Homo sapiens

Ligands in cell-cell communication lists:
- CSF1 (Macrophage colony-stimulating factor 1): listed by CellPhoneDB (via LIANA), LIANA consensus, NicheNet v1; predicted
- DAG1 (Dystroglycan 1): listed by CellPhoneDB v5, ConnectomeDB2025, OmniPath ligrecextra; adhesion-adhesion; inferred from the human pair; PMID 30758284
- [this receptor] (Cadherin EGF LAG seven-pass G-type receptor 3): listed by ConnectomeDB2025, ICELLNET v2; inferred from the human pair; PMID 17618280, 28968187

Receptor: CELSR3
Protein name: Cadherin EGF LAG seven-pass G-type receptor 3